Thermodynamics of the reactions of hydrogen dehydrogenase (EC 1.12.1.2), NIST TECRDB

H2(aq) + NAD(aq) = NADH(aq)
  Rekharsky M.V.; Egorov A.M.; Gal'chenko G.L.; Berezin I.V.; Dokl. Akad. Nauk. SSSR; 249 1156 (1979). Method: calorimetry. Buffer: potassium phosphate (0.050 mol dm-3).
  - ΔH -27.4 kJ/mol, T 298.15 K, pH 7.20
H2(aq) + NAD(aq) = NADH(aq)
  Rekharsky M.V.; Egorov A.M.; Gal'chenko G.L.; Berezin I.V.; Zh. Obsch. Khim. 50 2364 (1980); J. Gen. Chem. USSR Engl. Transl.; 50 1917 (1980). Method: calorimetry. Buffer: potassium phosphate (0.050 mol dm-3).
  - ΔH -27.4 kJ/mol, T 298.15 K, pH 7.20